Pyruvate fermentation to lactate in Streptococcus suis (strain 05ZYH33)

Class: Fermentation

Sub-pathway: (S)-lactate from pyruvate
Step 1 of 1: L-lactate dehydrogenase, gene ldh (SSU05_1076), UniProt A4VVA3, EC 1.1.1.27
  (S)-lactate + NAD(+) = pyruvate + NADH + H(+) [RHEA:23444]
  Regulation: Allosterically activated by fructose 1,6-bisphosphate (FBP).
  Location: Cytoplasm
  Evidence for the pathway: by sequence model
